A compound

[Properties]
- Formula: C8H16O
- Exact mass: 128.1201
- Mol weight: 128.21

[Reactions]
- 1-Octanol + NAD+ <=> this compound + NADH + H+ (R02878, EC 1.1.1.1, 1.1.1.73)

[Classification]
- Lipids > FA  Fatty acyls > FA06 Fatty aldehydes

Name of this compound: Octanal
KEGG compound C01545
Also called: 1-Octanal; 1-Caprylaldehyde; 1-Octylaldehyde; 1-Octaldehyde

[Cross-references]
- CAS: 124-13-0
- PubChem: 4704
- ChEBI: 17935
- LIPIDMAPS: LMFA06000028
- KNApSAcK: C00030880
- PDB-CCD: OYA[PDBj]
- J-GLOBAL: J2.504F
